Pefloxacin Action Pathway (SMP0126938, PW128553)

Organism: Haemophilus influenzae
Category: Metabolite Pathway / Drug Action

Description
Pefloxacin is an antibiotic used to treat a variety of bacterial infections. Pefloxacin inhibits DNA gyrase (topoisomerase II) and topoisomerase IV. These proteins prevent supercoiling in bacterial DNA. The inhibition of DNA gyrase (topoisomerase II) and topoisomerase IV causes supercoiling of the bacterial DNA. This prevents DNA replication.

Genes in the diagram
parC, parE

Compounds and other labels in the diagram
Inhibition; Magnesium; Pefloxacin

References
PMID 29126136, PMID 16436712, PMID 15673722, PMID 16781123, PMID 9736554